Text mining of the figure suggests these Homo sapiens genes: CGAS, TBK1, PINK1, ATG14, C3, MFN2, MFN1, IRF3, ULK1, ATG13, MTOR

Caption: cGAS-STING signaling pathway and the crosstalk with mitophagy. Damaged mitochondria are typically characterized by depolarization and a reduction in mitochondrial membrane potential (ΔΨm), which further impedes the translocation of PINK1 into the IMM. Consequently, PINK1 accumulates and stabilizes on the OMM. The accumulated PINK1 phosphorylates Parkin at serine 65 (Ser65) and its substrate ubiquitin (pSer65-Ub), thereby activating the E3 ubiquitin ligase activity of Parkin. Activated Parkin subsequently catalyzes the formation of polyubiquitin chains on outer mitochondrial membrane proteins, which facilitates the recruitment of autophagy receptors such as OPTN and NDP52. Through their LIR motifs, OPTN and NDP52 bind to LC3, thereby tethering ubiquitinated mitochondria to autophagosomes and enabling their selective degradation via mitophagy. Furthermore, this autophagic process interacts with the cGAS-STING signaling pathway, jointly contributing to the fine-tuned regulation of intracellular homeostasis. (Abbreviations: AMPK: AMP-Activated Protein Kinase, Atg13/14/101: Autophagy-Related 13/14/101, cGAMP: 2′3′-cyclic GMP-AMP, cGAS: cyclic GMP-AMP Synthase, DNA: Deoxyribonucleic Acid, DRP1: Dynamin-Related Protein 1, dsDNA: Double-Stranded DNA, IκB: Inhibitor of κB, IMM: inner mitochondrial membrane, IRF3: Interferon Regulatory Factor 3, LC3: Microtubule-associated protein 1 light chain 3, LIR: LC3-interacting region, MFN1/2: Mitofusin 1/2, mtDNA: Mitochondrial DNA, NDP52: Nuclear dot protein 52, NF-κB: Nuclear Factor κ-Light-Chain-Enhancer of Activated B Cells, OMM: outer mitochondrial membrane, OPTN: Optineurin, Parkin: Parkin E3 Ubiquitin Ligase, PIK3C3: Phosphatidylinositol 3-Kinase Catalytic Subunit Type 3, PINK1: PTEN-induced kinase 1, STING: Stimulator of Interferon Genes, TBK1: TANK-Binding Kinase 1, Ub: Ubiquitin, ULK1: Unc-51 Like Autophagy Activating Kinase 1, VPS15/34: Vacuolar Protein Sorting 15/34)
Paper: The cGAS-STING pathway and mitochondrial metabolism: from mechanistic insights to therapeutic potential in tumor. Kui Zhao, et al. J Transl Med. 2026;24(NA). PMC12930971, F4
Pathway figure: cGAS-STING signaling pathway and the crosstalk with mitophagy
